Compound: L-Methionine S-oxide
KEGG compound C02989

[Properties]
Formula: C5H11NO3S
Exact mass: 165.0460
Mol weight: 165.21

[Reactions]
L-Methionine + Thioredoxin disulfide + H2O <=> L-Methionine S-oxide + Thioredoxin (R02025, EC 1.8.4.13, 1.8.4.14)

[Pathways]
Cysteine and methionine metabolism (map00270)
Metabolic pathways (map01100)

[Cross-references]
CAS: 3226-65-1
PubChem: 5898
PDB-CCD: MHO[PDBj] SME[PDBj]
NIKKAJI: J231.856C
